MNXR115811: D-sorbitol dehydrogenase (acceptor)

Reaction: a reduced two electron carrier + keto-L-sorbose = D-sorbitol + Acceptor
Not balanced or not checked.
Compounds:
- a reduced two electron carrier (MNXM36; metacycM:Donor-H2), H4*, charge 0, SMILES [H][*]([H])([H])[H]
- keto-L-sorbose (MNXM59041; chebi:13172), C6H12O6, charge 0, SMILES O=C(CO)[C@@H](O)[C@H](O)[C@@H](O)CO
- D-sorbitol (MNXM736685; chebi:17924), C6H14O6, charge 0, SMILES OC[C@@H](O)[C@@H](O)[C@H](O)[C@@H](O)CO
- Acceptor (MNXM8975; keggC:C00028)
EC numbers: 1.1.99.21 (D-sorbitol dehydrogenase (acceptor))

The same reaction in each source database:
- MetaCyc D-SORBITOL-DEHYDROGENASE-RXN: D-sorbitol + an oxidized electron carrier => keto-L-sorbose + a reduced two electron carrier
- ModelSEED rxn44077: Sorbitol + Acceptor = Donor-H2 + keto-L-sorbose
